# Integrin alpha7-beta1 complex
Organism: Homo sapiens
Complex Portal accession: CPX-1804
Also called: alpha-7/beta-1 integrin complex; ITGA7:ITGB1; α7β1 integrin complex
Assembly: Heterodimer

Cell adhesion, bi-directional signaling receptor which functions as a link between the extra-cellular matrix and the cytoskeleton. Primary laminin receptor on skeletal myoblasts and adult myofibers. During myogenic differentiation, it may induce changes in the shape and mobility of myoblasts, and facilitate their localization at laminin-rich sites of secondary fiber formation. It is involved in the maintenance of the myofibers cytoarchitecture as well as for their anchorage, viability and functional integrity.

Properties: Heterodimer of an alpha and a beta subunit. The alpha subunit is composed of an heavy and a light chain linked by a disulfide bond. The ligand-binding site forms in a region at the intersection of the integrin alpha-chain beta-propeller and the betaI domain, with the alpha chain being central in determining ligand specificity.

Gene Ontology: cell-matrix adhesion (GO:0007160); transmembrane signaling receptor activity (GO:0004888); myoblast maturation (GO:0048628); integrin-mediated signaling pathway (GO:0007229); integrin alpha7-beta1 complex (GO:0034677)

Components:
- ITGB1 (Integrin beta-1, UniProt P05556), 1 copy
- ITGA7 (Integrin alpha-7, UniProt Q13683), 1 copy

Reactome: R-HSA-215998
Evidence: biological system reconstruction evidence based on inference from background scientific knowledge used in manual assertion (ECO:0005547)
References: PMID 19693543, PMID 12297042